Pathway: UMP biosynthesis via de novo pathway
Organism: Photobacterium profundum (strain SS9)

Class: Pyrimidine metabolism

Sub-pathway: (S)-dihydroorotate from bicarbonate
Step 1 of 3: Carbamoyl phosphate synthase small chain, gene carA (PBPRA0596), UniProt Q6LUK6, EC 6.3.5.5
  hydrogencarbonate + L-glutamine + 2 ATP + H2O = carbamoyl phosphate + L-glutamate + 2 ADP + phosphate + 2 H(+) [RHEA:18633]
  L-glutamine + H2O = L-glutamate + NH4(+) [RHEA:15889]
  Evidence for the pathway: by sequence model
Step 2 of 3: Aspartate carbamoyltransferase catalytic subunit, gene pyrB (PBPRA0474), UniProt Q6LUX0, EC 2.1.3.2
  carbamoyl phosphate + L-aspartate = N-carbamoyl-L-aspartate + phosphate + H(+) [RHEA:20013]
  Evidence for the pathway: by sequence model
Step 3 of 3: Dihydroorotase, gene pyrC (PBPRA2405), UniProt Q6LPI7, EC 3.5.2.3
  (S)-dihydroorotate + H2O = N-carbamoyl-L-aspartate + H(+) [RHEA:24296]
  Cofactors: Zn(2+)
  Function: Catalyzes the reversible cyclization of carbamoyl aspartate to dihydroorotate.
  Evidence for the pathway: by sequence model

Sub-pathway: orotate from (S)-dihydroorotate (quinone route)
Step 1 of 1: Dihydroorotate dehydrogenase (quinone), gene pyrD (PBPRA1767), UniProt Q6LRA2, EC 1.3.5.2
  (S)-dihydroorotate + a quinone = orotate + a quinol [RHEA:30187]
  Cofactors: FMN
  Location: Cell membrane; Peripheral membrane protein
  Function: Catalyzes the conversion of dihydroorotate to orotate with quinone as electron acceptor.
  Evidence for the pathway: by sequence model

Sub-pathway: UMP from orotate
Step 1 of 2: Orotate phosphoribosyltransferase, gene pyrE (PBPRA0199), UniProt Q6LVN7, EC 2.4.2.10
  orotidine 5'-phosphate + diphosphate = orotate + 5-phospho-alpha-D-ribose 1-diphosphate [RHEA:10380]
  Cofactors: Mg(2+)
  Evidence for the pathway: by sequence model
Step 2 of 2: Orotidine 5'-phosphate decarboxylase, gene pyrF (PBPRA2446), UniProt Q6LPE7, EC 4.1.1.23
  orotidine 5'-phosphate + H(+) = UMP + CO2 [RHEA:11596]
  Function: Catalyzes the decarboxylation of orotidine 5'-monophosphate (OMP) to uridine 5'-monophosphate (UMP).
  Evidence for the pathway: by sequence model
